Relations of Homo sapiens TDRD15 in Comparative Toxicogenomics Database, through Pathway Commons

TDRD15 is affected by perfluorooctane-1-sulfonic acid [PMID 27153767].